SPModule TBK1-IRF3
GO-CAM causal activity model. Organism: Homo sapiens.
Gene products: CREBBP, EP300, IRF3, TBK1

Activities:
1. protein serine/threonine kinase activity, enabled by TBK1 [direct assay: PMID 31662325]
   input: IRF3 [PMID 31662325]
   occurs in: cytoplasm
   directly positively regulates (+) step 2 (IRF3 protein homodimerization activity) [direct assay: PMID 17526488]

2. protein homodimerization activity, enabled by IRF3 [direct assay: PMID 30699354]
   occurs in: cytoplasm [PMID 9566918]
   directly positively regulates (+) step 3 (IRF3 protein binding) [direct assay: PMID 10920266]

3. protein binding, enabled by IRF3 [direct assay: PMID 10920266]
   input: CREBBP [PMID 10920266]; EP300 [PMID 10920266]
   occurs in: nucleus [PMID 10805757]
   directly positively regulates (+) step 4 (IRF3 sequence-specific DNA binding) [direct assay: PMID 30323286]

4. sequence-specific DNA binding, enabled by IRF3 [direct assay: PMID 17574024]
   occurs in: nucleus
   directly positively regulates (+) step 5 (IRF3 DNA-binding transcription activator activity)

5. DNA-binding transcription activator activity, enabled by IRF3
   occurs in: nucleus